Folate biosynthesis
Source: KEGG, through Pathway Commons. Organism: Saccharomyces cerevisiae.
Linked maps: One carbon pool by folate; Phenylalanine, tyrosine and tryptophan biosynthesis; Purine metabolism
These relations were computed from reaction records, so a cited paper may support only one of the underlying steps.

Network:
- Each of H2O, GTP, formic acid is used to produce formamidopyrimidine nucleoside triphosphate.
- dihydrofolic acid is used to produce ATP, Dihydropteroate, L-glutamic acid, folic acid; (6S)-5,6,7,8-tetrahydrofolic acid [PMID 2248959, 6323448].
- (6S)-5,6,7,8-tetrahydrofolic acid is used to produce dihydrofolic acid [PMID 2656695, 11278511]; 5,6,7,8-tetrahydrofolyl-L-glutamic acid, folic acid.
- C04807 is used to produce ATP, C01300, Dihydropteroate.
- L-glutamic acid is used to produce 5,6,7,8-tetrahydrofolyl-L-glutamic acid, dihydrofolic acid.
- adenosine 5'-monophosphate is used to produce ATP, C01300.
- 7,8-dihydroneopterin is used to produce 7,8-dihydroneopterin 3'-triphosphate, C01300, glycolaldehyde.
- glycolaldehyde is used to produce 7,8-dihydroneopterin.
- C01300 is used to produce 7,8-dihydroneopterin, C04807, Dihydropteroate, adenosine 5'-monophosphate.
- Each of chorismic acid, L-glutamine is used to produce ADC, L-glutamic acid.
- 7,8-dihydroneopterin 3'-triphosphate is used to produce 2,5-diamino-6-(5-triphosphoryl-3,4-trihydroxy-2-oxopentyl)amino-4-oxopyrimidine, 7,8-dihydroneopterin.
- folic acid is used to produce dihydrofolic acid [PMID 2248959, 6323448].
- 5,6,7,8-tetrahydrofolyl-L-glutamic acid is used to produce (6S)-5,6,7,8-tetrahydrofolic acid, ATP, L-glutamic acid.
- formamidopyrimidine nucleoside triphosphate is used to produce 2,5-diamino-6-ribosylamino-4(3H)pyrimidinone 5'-triphosphate, GTP, H2O, formic acid.
- 2,5-diamino-6-(5-triphosphoryl-3,4-trihydroxy-2-oxopentyl)amino-4-oxopyrimidine is used to produce 2,5-diamino-6-ribosylamino-4(3H)pyrimidinone 5'-triphosphate, 7,8-dihydroneopterin 3'-triphosphate.
- 4-aminobenzoic acid is used to produce Dihydropteroate.
- Dihydropteroate is used to produce 4-aminobenzoic acid, C01300, C04807, dihydrofolic acid.
- 2,5-diamino-6-ribosylamino-4(3H)pyrimidinone 5'-triphosphate is used to produce 2,5-diamino-6-(5-triphosphoryl-3,4-trihydroxy-2-oxopentyl)amino-4-oxopyrimidine, formamidopyrimidine nucleoside triphosphate.
- H2O reacts with GTP [PMID 7663943, 8068008].
- dihydrofolic acid reacts with ADP, phosphoric acid.
- (6S)-5,6,7,8-tetrahydrofolic acid reacts with L-glutamic acid.
- C04807 reacts with 4-aminobenzoic acid, adenosine 5'-monophosphate.
- Each of L-glutamic acid, diphosphoric acid reacts with Dihydropteroate.
- adenosine 5'-monophosphate reacts with C04807.
- Each of ADP, phosphoric acid reacts with 5,6,7,8-tetrahydrofolyl-L-glutamic acid.
- 7,8-dihydroneopterin reacts with phosphoric acid.
- glycolaldehyde reacts with C01300.
- C01300 reacts with 4-aminobenzoic acid.
- chorismic acid reacts with L-glutamine.
- formic acid reacts with 2,5-diamino-6-ribosylamino-4(3H)pyrimidinone 5'-triphosphate.
- 4-aminobenzoic acid reacts with C01300, C04807.

Genes (0): 
Small molecules (26): (6S)-5,6,7,8-tetrahydrofolic acid; 2,5-diamino-6-(5-triphosphoryl-3,4-trihydroxy-2-oxopentyl)amino-4-oxopyrimidine; 2,5-diamino-6-ribosylamino-4(3H)pyrimidinone 5'-triphosphate; 4-aminobenzoic acid; 5,6,7,8-tetrahydrofolyl-L-glutamic acid; 7,8-dihydroneopterin; 7,8-dihydroneopterin 3'-triphosphate; ADC; ADP; ATP; C01300; C04807; Dihydropteroate; GTP; H2O; L-glutamic acid; L-glutamine; adenosine 5'-monophosphate; chorismic acid; dihydrofolic acid; diphosphoric acid; folic acid; formamidopyrimidine nucleoside triphosphate; formic acid; glycolaldehyde; phosphoric acid